# T-box(Pro) regulon

Organism: Bacillus pumilus SAFR-032
Source: RegPrecise 3
Regulator type: RNA regulatory element
Size: 4 genes in 3 operons
Method: comparative genomics reconstruction; positions are relative to the first gene's start codon

Regulated operons:
- proS2. Element: TTCATCAACGTAGAT... at -239 (score 95.4). Genes: proS2 (BPUM_0197): Prolyl-tRNA synthetase (EC 6.1.1.15).
- proI. Element: GATGTGCGATGACAA... at -252 (score 100.1). Genes: proI (BPUM_2109): Pyrroline-5-carboxylate reductase (EC 1.5.1.2).
- proB-proA. Element: AACGAGCGTTGAAAA... at -274 (score 123.5). Genes: proB (BPUM_1207): Glutamate 5-kinase (EC 2.7.2.11); proA (BPUM_1208): Gamma-glutamyl phosphate reductase (EC 1.2.1.41).

Biological process: Amino acid metabolism
Effector: Pro-tRNA
Regulator family: RF00230
Regulog: T-box(Pro) - Bacillales
